# Dexmethylphenidate
KEGG drug group DG00972

Members
- D07806  Dexmethylphenidate (INN)
- D03721  Dexmethylphenidate hydrochloride (USAN)  <US>

Comment
- ATC code: N06BA11
